Pjvk (MGI:MGI:2685847)
Organism: Mus musculus
Type: Gene Ontology causal activity model

Annotated activities:
- Pjvk acts causally upstream of or within sensory perception of sound (occurs in cochlear outer hair cell) [PMID 28089576]
- Pjvk acts causally upstream of or within sensory perception of sound [PMID 17329413]
- Pjvk acts causally upstream of or within stereocilium maintenance [PMID 28209736]
- Pjvk acts causally upstream of or within sensory perception of sound (occurs in auditory hair cell) [PMID 28209736]
- Pjvk acts causally upstream of or within detection of mechanical stimulus involved in sensory perception of sound (occurs in cochlear outer hair cell) [PMID 28089576]
- Pjvk has protein binding; input Iqgap1 [PMID 28089576]
- Pjvk has protein binding; input Rock2 [PMID 28089576]
- Pjvk has protein binding [PMID 28089576]
- Pjvk has protein binding; input Triobp [PMID 28209736]
Other statements:
- Pjvk (located in ciliary rootlet (part of cochlear outer hair cell; part of cochlea)) [PMID 28209736]
- Pjvk (located in cortical actin cytoskeleton) [PMID 28089576]
- Pjvk (located in cytoplasm) [PMID 28209736]
- Pjvk (located in neuronal cell body) [PMID 16804542]
- Pjvk (located in stereocilium base (part of auditory hair cell)) [PMID 28209736]